Neb (MGI:MGI:97292)
Organism: Mus musculus
Type: Gene Ontology causal activity model

Annotated activities:
- Neb acts causally upstream of or within sarcomere organization [PMID 8618961]
- Neb acts causally upstream of or within regulation of actin filament length [PMID 8618961]
- Neb has protein binding; input Klhl40 [PMID 24960163]
Other statements:
- Neb (located in Z disc) [PMID 20368620]
- Neb (located in contractile muscle fiber) [PMID 20368620]
- Neb (located in striated muscle thin filament) [PMID 8618961]
- Neb (part of protein-containing complex) [PMID 18468998]